# Deferoxamine Drug Metabolism (PW132522)

Organism: Homo sapiens
Category: Metabolic

## Description
Deferoxamine is a drug that is not metabolized by the human body as determined by current research and biotransformer analysis. Deferoxamine passes through the liver and is then excreted from the body mainly through the kidney.

## Proteins
Solute carrier organic anion transporter family member 1B1 (SLCO1B1, Q9Y6L6)

## Compounds and other labels in the diagram
Deferoxamine; Liver

## References
PMID 29126136